A drug

Properties:
  Formula: C40H71NO14. C12H26O4S
  Exact mass: 1055.6426
  Mol weight: 1056.39

Efficacy:
  Antibacterial, Protein biosynthesis inhibitor

Targets:
  50S ribosomal subunit

Pathways of the targets:
  Ribosome (ko03010)

Metabolism:
  Enzyme: CYP3A

Interactions:
  CYP inhibition: CYP3A
  Transporter inhibition: ABCB1

Class:
  Antibacterial
  DG01551  Macrolide antibiotic
  DG01874  14-membered ring macrolide antibiotic
  Metabolizing enzyme substrate
  DG01633  CYP3A/CYP3A4 substrate
  Metabolizing enzyme inhibitor
  DG02852  CYP3A/CYP3A4 inhibitor
  Transporter inhibitor
  DG01622  ABCB1 inhibitor

Name of this drug: Erythromycin estolate (USP)
KEGG drug D00851
Also called: Erythromycin estorate (JAN); Ilosone (TN)

Classification:
  Anatomical Therapeutic Chemical (ATC) classification > D DERMATOLOGICALS > D10 ANTI-ACNE PREPARATIONS > D10A ANTI-ACNE PREPARATIONS FOR TOPICAL USE > D10AF Antiinfectives for treatment of acne > D10AF02 Erythromycin
  Anatomical Therapeutic Chemical (ATC) classification > J ANTIINFECTIVES FOR SYSTEMIC USE > J01 ANTIBACTERIALS FOR SYSTEMIC USE > J01F MACROLIDES, LINCOSAMIDES AND STREPTOGRAMINS > J01FA Macrolides > J01FA01 Erythromycin
  Anatomical Therapeutic Chemical (ATC) classification > S SENSORY ORGANS > S01 OPHTHALMOLOGICALS > S01A ANTIINFECTIVES > S01AA Antibiotics > S01AA17 Erythromycin
  Drug groups > Antibacterial > DG01551  Macrolide antibiotic > DG01874  14-membered ring macrolide antibiotic > DG00436  Erythromycin
  Drug groups > Metabolizing enzyme substrate > DG01633  CYP3A/CYP3A4 substrate > DG00436  Erythromycin
  Drug groups > Metabolizing enzyme inhibitor > DG02852  CYP3A/CYP3A4 inhibitor > DG00436  Erythromycin
  Drug groups > Transporter inhibitor > DG01622  ABCB1 inhibitor > DG00436  Erythromycin
  Antimicrobials > Antibacterials > Protein biosynthesis inhibitor > Macrolide
  Drug metabolizing enzymes and transporters [br08309.html] > Drug metabolizing enzymes
  Drug metabolizing enzymes and transporters [br08309.html] > Drug transporters

Comment:
  Active form of prodrug: Erythromycin
  Same as: C08031
  ATC code: D10AF02 J01FA01 S01AA17
  Chemical structure group: DG00436
  Product (DG00436): D00140<JP/US> D01361<JP/US> D02009<JP/US> D02184<JP>

Cross-references:
  CAS: 3521-62-8
  PubChem: 7847916
  ChEBI: 4846
  LigandBox: D00851
  J-GLOBAL: J383.158B
